# arginine
Type: small molecule
Organism: Homo sapiens
Identifier: CHEBI:29016

Targets:
- arginine (small molecule) up-regulates the quantity of AminoAcids (stimulus). PMID 29259120
- arginine (small molecule) up-regulates the activity of mTORC1 (complex) (indirect). PMID 27126896
- arginine (small molecule) down-regulates the activity of CASTOR1-CASTOR2 arginine binding complex (complex) by binding. PMID 26972053
- arginine (small molecule) down-regulates the activity of CASTOR1-GATOR2 arginine binding complex (complex) by binding. PMID 26972053
- arginine (small molecule) up-regulates the quantity of Arg-tRNA(Arg) (small molecule) as its precursor. PMID 28271488